Automatic matches of the figure's words to Homo sapiens gene names (unchecked): CCR1, HK2, HK3, ICE1, PRR5

Caption: Diagram of the AHK2- and AHK3-mediated cold-responsive transcriptional network in Arabidopsis. Solid arrows indicate activation, and lines ending with bars represent negative regulation. Double asterisks indicate unknown cis-elements. CRT/DRE, C-repeat/dehydration-responsive element; ER, endoplasmic reticulum; ICE1 box, ICE1 binding site; MYB15, myeloblastosis15; MYBBS, MYB-binding site; NM, nuclear membrane; PM, plasma membrane. The CBF pathway was redrawn from .
Paper: Arabidopsis Response Regulator1 and Arabidopsis Histidine Phosphotransfer Protein2 (AHP2), AHP3, and AHP5 Function in Cold Signaling. Jin Jeon, et al. Plant Physiol. 2013 Jan;161(1):408-424. PMC3532271, F9
Pathway figure: Diagram of the AHK2- and AHK3-mediated cold-responsive transcriptional network in Arabidopsis
